Pathway figure: Insulin or insulin-like growth factor 1 (IGF-1) binds to its receptor and activates the receptor tyrosine kinase
Paper: Insulin Resistance and Muscle Metabolism in Chronic Kidney Disease. James L. Bailey. ISRN Endocrinol. 2013;2013:329606. PMC3575670, F1
Automatic matches of the figure's words to Homo sapiens gene names (unchecked): AKT1, AKT2, MAPK3, MAPK1, SART3, MAP2K1, AKT3, IRS2, MAP2K2, IRS4, IRS1

Caption: Insulin or insulin-like growth factor 1 (IGF-1) binds to its receptor and activates the receptor tyrosine kinase. The receptor undergoes autophosphorylation and provides a binding site for the insulin receptor substrate (IRS) proteins. Once bound, these IRS proteins undergo phosphorylation on tyrosine residues. These phosphorylated tyrosine residues provide a docking site for the p85 regulatory subunit of the Class I phosphatidylinositol 3-kinase. In turn, the p110 catalytic subunit is released, becomes activated and catalyzes the production of phosphatidylinositol (3, 4, 5)-triphosphate (PIP3) from phosphatidylinositol (3, 4)-biphosphate (PIP2). PIP3 then activates protein kinase B (Akt). Akt then serves as a branch point for a variety of downstream signaling pathways. Insulin and IGF-1 can also stimulate cell growth through the mitogen activated protein kinase pathway/extracellular signal related kinase (MEK/ERK) pathway.
